MUC3A
Organism: Homo sapiens
Identifier: Q02505
Protein name: Mucin-3A

Regulation collected from pathway and interaction resources:
- Signalling regulators without a cited paper, each activates MUC3A: CLCA1, IL2, IL6 [Wang]
- HIF1A (Hypoxia-inducible factor 1-alpha) induces transcription of MUC3A [TRRUST, DoRothEA confidence D; PMID 16823775]

Intercellular roles and location: cell surface, ecm, intracellular, plasma membrane transmembrane, secreted, transmembrane